Relations of Homo sapiens RHOBTB1 in Comparative Toxicogenomics Database, through Pathway Commons
Pathway Commons computed the links between genes from records about chemicals. Many just mean that two genes share a chemical or a treatment in the cited papers.

RHOBTB1 has its expression controlled by NOG [PMID 27188386]; PIK3CA [PMID 20453058]; TGFB1 [PMID 30165855].
RHOBTB1 has its state changed by CXCL8 [PMID 25435355, 28238931]; HSPA1A [PMID 25435355, 31730894].
RHOBTB1 is affected by (-)-epigallocatechin 3-gallate [PMID 16084531, 22079256]; 17beta-estradiol [PMID 19619570, 23019147, 30165855, 31614463, 36828454]; 2,2',5,5'-tetrachlorobiphenyl [PMID 36804509]; 2,3,7,8-tetrachlorodibenzodioxine [PMID 19619570, 19770486, 19901195, 20106945, 21632981, 26238291 and 1 more]; 3-methylcholanthrene [PMID 20348232]; 4,4'-sulfonyldiphenol [PMID 31601247]; 8-Br-cAMP [PMID 22079614]; Arsenic [PMID 25304211]; Copper [PMID 20971185]; FR900359 [PMID 37730182]; N(alpha)-methyl-L-tryptophan [PMID 31054353]; N-acetyl-L-cysteine [PMID 16084531]; Resveratrol [PMID 19167446]; S-(1,2-dichlorovinyl)-L-cysteine [PMID 35811015]; Selenium [PMID 19244175]; Silver [PMID 26014281]; Vitamin E [PMID 19244175]; acetaldehyde [PMID 23416264]; acrolein [PMID 32699268]; acrylamide [PMID 32763439]; afimoxifene [PMID 19901195]; all-trans-retinoic acid [PMID 23830798]; alpha-pinene [PMID 32699268]; azathioprine [PMID 22623647]; benzo[a]pyrene [PMID 19770486, 20064835, 20106945, 21632981, 21715664, 22316170 and 3 more].
RHOBTB1 is affected by benzo[a]pyrene diol epoxide I [PMID 26238291]; beta-naphthoflavone [PMID 32858204]; bisphenol A [PMID 25181051, 29275510, 30903817, 31601247, 34585602, 36828454]; butanal [PMID 26079696]; cobalt dichloride [PMID 19320972, 19376846]; copper(II) sulfate [PMID 19549813]; coumestrol [PMID 19167446]; cyclosporin A [PMID 20106945, 21632981, 25562108, 27989131]; dorsomorphin [PMID 27188386]; formaldehyde [PMID 20655997]; fulvestrant [PMID 31601247]; genistein [PMID 23019147]; lipopolysaccharide [PMID 35811015]; nickel sulfate [PMID 22714537]; niclosamide [PMID 36318118]; ozone [PMID 32699268]; potassium chromate [PMID 22079256]; quercetin [PMID 21632981]; urethane [PMID 28818685]; valproic acid [PMID 23179753, 24935251, 25192806, 25979313, 26272509, 27188386 and 2 more]; volatile organic compound [PMID 32699268]; zearalenone [PMID 36828454]; zoledronic acid [PMID 24714768].
RHOBTB1 is in a complex with AHR.